Organism: Homo sapiens

Complexes listed under this subunit:
- HT_SC_Cluster298: [this subunit], GRAMD1B, GRAMD2A, GRAMD1C, GRAMD1A, GRAMD2B [Compleat]

Subunit: TOMM70